Cetirizine H1-Antihistamine Action
Source: PathBank, through Pathway Commons. Organism: Homo sapiens.
Genes (8): GNAQ, GNB1, GNG2, HRH1, ITPR1, NFKB1, PLCB1, PRKCB
Small molecules (5): 1,2-diacyl-sn-glycerol; 1-phosphatidyl-1D-myo-inositol 4,5-bisphosphate; 1D-myo-inositol 1,4,5-trisphosphate; calcium(2+); histamine
These relations were computed from reaction records, so a cited paper may support only one of the underlying steps.

Network:
histamine affects HRH1 [PMID 2419744, 11238657, 12147327, 16354729, 18360087, 23333628].
1-phosphatidyl-1D-myo-inositol 4,5-bisphosphate is consumed under control of PLCB1 [PMID 11672421, 11752597, 15219998, 15343367, 17376402].
1-phosphatidyl-1D-myo-inositol 4,5-bisphosphate is used to produce 1D-myo-inositol 1,4,5-trisphosphate [PMID 7486687, 10579907, 11399424, 11672421, 11752597, 13678960 and 5 more]; 1,2-diacyl-sn-glycerol.
PLCB1 controls production of 1D-myo-inositol 1,4,5-trisphosphate [PMID 1319997, 1328213, 1708307, 2558572, 3144974, 7683662 and 35 more]; 1,2-diacyl-sn-glycerol [PMID 1333955, 1374290, 1376928, 1599430, 1644792, 1705565 and 20 more].
ITPR1 controls transport of the chemical calcium(2+) [PMID 1693919, 11413485, 12471263, 15545263, 16920709, 17429043 and 5 more].
Found in complexes with one another: GNAQ, GNB1, GNG2, HRH1 [PMID 7972043, 9238069, 10518015, 15004227, 15782186, 16099817 and 3 more].
GNAQ interacts with PLCB1 [PMID 11753430, 12193606, 16754659].
NFKB1 interacts with PRKCB.